Curated chemical-gene interactions, Comparative Toxicogenomics Database
Organism: Homo sapiens

The compound results in increased activity of protein:
- CASP8 (PMID 21334279)

Compound: dichloridobis(3-imino-2-ethoxyflavanone)ruthenium(II) (MeSH C555408)
